ERCC6L (Homo sapiens): relations recorded in PhosphoSitePlus

ERCC6L has its phosphorylation controlled by CDK1 [PMID 17218258, 18418076, 21983960, 23312004, 36719798]; PLK1 [PMID 17218258, 21983960, 23312004, 36719798].
ERCC6L has its state changed by CDK1 [PMID 17218258, 18418076, 21878504, 21983960, 21987589, 23312004 and 1 more].